humulene
Homo sapiens, Comparative Toxicogenomics Database, MeSH C042686

Humulene results in increased expression of mRNA:
- CNR2 (PMID 35455454)

Interactions in context:
- [caryophyllene co-treated with humulene co-treated with Eugenol co-treated with harpagoside] results in increased expression of CNR2 mRNA (PMID 35455454)
- [caryophyllene co-treated with humulene co-treated with Eugenol co-treated with harpagoside] results in decreased expression of MMP13 mRNA (PMID 35455454)
